Pathway: L-histidine degradation into L-glutamate
Organism: Bacillus cereus (strain 03BB102)

Class: Amino-acid degradation

Sub-pathway: N-formimidoyl-L-glutamate from L-histidine
Step 1 of 3: Histidine ammonia-lyase, gene hutH (BCA_3746), UniProt C1EN93, EC 4.3.1.3
  L-histidine = trans-urocanate + NH4(+) [RHEA:21232]
  Location: Cytoplasm
  Evidence for the pathway: by sequence model
Step 2 of 3: Urocanate hydratase, gene hutU (BCA_3745), UniProt C1EN92, EC 4.2.1.49
  4-imidazolone-5-propanoate = trans-urocanate + H2O [RHEA:13101]
  Cofactors: NAD(+)
  Location: Cytoplasm
  Function: Catalyzes the conversion of urocanate to 4-imidazolone-5-propionate.
  Evidence for the pathway: by sequence model
Step 3 of 3: Imidazolonepropionase, gene hutI (BCA_3744), UniProt C1EN91, EC 3.5.2.7
  4-imidazolone-5-propanoate + H2O = N-formimidoyl-L-glutamate [RHEA:23660]
  Cofactors: Zn(2+), Fe(3+)
  Location: Cytoplasm
  Evidence for the pathway: by sequence model
